Protein: HJURP (Holliday junction recognition protein)
Organism: Homo sapiens
Source: PhosphoSitePlus regulatory sites
Protein type: Histone-binding; Nucleolus
UniProt: Q8NCD3

Modified sites with a known effect (6):
- S210 phosphorylation: GDPAKPAsSPREWDP | function: molecular association, regulation | process: cell cycle regulation | note: prevents premature CENP-A assembly | PMID 28017591
- S211 phosphorylation: DPAKPASsPREWDPL | function: molecular association, regulation | process: cell cycle regulation | note: prevents premature CENP-A assembly | PMID 28017591
- S412 phosphorylation: RTLKWLIsPVKIVSR | domain HJURP_C | function: molecular association, regulation; intracellular localization | process: cell cycle regulation | protein binding: OIP5 (disrupted) | note: prevents premature CENP-A assembly; Mis18 binds with HJURP and specifies the centromere localization | PMID 24519934; 28017591
- S448 phosphorylation: LHREYCLsPRNQPRR | domain HJURP_C | function: molecular association, regulation; intracellular localization | process: cell cycle regulation | protein binding: OIP5 (disrupted) | note: Mis18 binds with HJURP and specifies the centromere localization | PMID 24519934
- S473 phosphorylation: MYRGGPAsPGGLQGL | function: molecular association, regulation; intracellular localization | process: cell cycle regulation | protein binding: OIP5 (disrupted) | note: Mis18 binds with HJURP and specifies the centromere localization | PMID 24519934
- S486 phosphorylation: GLETRRLsLPSSKAK | function: molecular association, regulation | protein binding: 14-3-3 gamma (induced) | PMID 17256767
